Ortholog: MATE family, citrate exporter
KEGG ortholog K26938
Symbol: MATE

Functional classification:
- KEGG Orthology (KO) > Brite Hierarchies > Protein families: signaling and cellular processes > Transporters
- Transporters > Solute carrier family (SLC) > SLC47: Multidrug and toxin extrusion (MATE) family

Genes in model organisms:
- Arabidopsis thaliana (thale cress): AT1G51340, AT2G38330, FRD3, AT4G38380
- Oryza sativa japonica (Japanese rice): 107275911, 4332069, 4347774, 4348274, 9271665

Cross-references:
- GO: 0042910 0015137
- TC: 2.A.66.1

References:
- Rogers EE and Guerinot ML. FRD3, a member of the multidrug and toxin efflux family, controls iron deficiency responses in Arabidopsis. Plant Cell 14:1787-99 (2002) doi:10.1105/tpc.001495
- Takanashi K et al. LjMATE1: a citrate transporter responsible for iron supply to the nodule infection zone of Lotus japonicus. Plant Cell Physiol 54:585-94 (2013) doi:10.1093/pcp/pct019
- Liu J et al. Aluminum-activated citrate and malate transporters from the MATE and ALMT families function independently to confer Arabidopsis aluminum tolerance. Plant J 57:389-99 (2009) doi:10.1111/j.1365-313X.2008.03696.x
